Organism: Escherichia coli K-12
EC: 1.1.1.37
Copies in the complex: 2

Function
Involved in oxidoreductase activity, acting on the CH-OH group of donors, NAD or NADP as acceptor. Catalyzes the reversible oxidation of malate to oxaloacetate.

Reactions catalysed
L-Malic acid + NAD => Oxalacetic acid + NADH + Hydrogen Ion

Enzyme or complex: malate dehydrogenase (Malate dehydrogenase, mdh, UniProt P61889)